Organism: Arabidopsis thaliana
Source: AGRIS AtRegNet

Targets (1):
- GUT2 (AT1G27440), Exostosin family protein: direct, Taylor-Teeples et al. 2014, PMID 25533953

Regulon: GATA26 regulon
Regulator gene: AT4G17570, GATA transcription factor 26
